Organism: Homo sapiens
Source: PhosphoSitePlus regulatory sites

Modified sites with a known effect (10):
- K473 ubiquitylation: YGYRLRRkWEEKIPN | function: protein degradation | PMID 24086733
- K477 ubiquitylation: LRRKWEEkIPNPSKS | function: protein degradation | PMID 24086733
- K483 ubiquitylation: EKIPNPSkSHLFQNG | function: protein degradation | PMID 24086733
- Y593 phosphorylation: SFDFNGPyLGPPHSR | function: activity, induced; molecular association, regulation; receptor internalization, altered; phosphorylation | process: apoptosis, altered; cell motility, altered; transcription, altered; cell growth, altered | protein binding: GRB2 (induced); Fos (effect not reported); SHC1 (induced); SHP-2 (induced) | note: Y593 may be required for phosphorylation of Shc.; Y593 phosphorylation is essential for Shc phosphorylation and activation of Shc and the c-fos promoter. ; Y593-p is important for activation of the Fos promoter. ; Phosphorylation of Y628, Y711, or Y766 is necessary and sufficient for STAT activation by IL-5. | PMID 10329850; 10672044; 10704825; 10760518; 17638849; 8631792; 8752899; 9209304; 9257712
- S601 phosphorylation: LGPPHSRsLPDILGQ | function: activity, induced; molecular association, regulation; phosphorylation | process: apoptosis, inhibited; transcription, altered | protein binding: 14-3-3 beta (induced); PIK3R1 (induced) | note: S601 is important for NF-kB and Akt activation, and Bcl-2 expression. | PMID 10477722; 10949031; 12920017
- Y628 phosphorylation: PPPGSLEyLCLPAGG | function: activity, induced; molecular association, regulation; phosphorylation | process: apoptosis, altered; cell motility, altered; transcription, altered; cell growth, altered | protein binding: GRB2 (induced); SHC1 (induced); SHP-2 (induced) | note: Phosphorylation of Y628, Y711, or Y766 is necessary and sufficient for STAT activation by IL-5. | PMID 10329850; 10672044; 10704825; 10760518; 9257712
- Y711 phosphorylation: DPGVASGyVSSADLV | function: activity, induced; molecular association, regulation; phosphorylation | process: apoptosis, altered; cell motility, altered; transcription, altered; cell growth, altered | protein binding: GRB2 (induced); SHC1 (induced); SHP-2 (induced) | note: Phosphorylation of Y628, Y711, or Y766 is necessary and sufficient for STAT activation by IL-5. | PMID 10329850; 10672044; 9257712
- Y766 phosphorylation: VKSGFEGyVELPPIE | function: activity, induced; molecular association, regulation | process: apoptosis, altered; signaling pathway regulation; transcription, altered; cell growth, altered | protein binding: LYN (induced); GRB2 (induced); SHC1 (induced) | note: induces JAK/STAT signaling; Phosphorylation of Y628, Y711, or Y766 is necessary and sufficient for STAT activation by IL-5. | PMID 10329850; 10672044; 10704825; 22177802; 8752899; 9257712
- Y822 phosphorylation: VLQQVGDyCFLPGLG | function: activity, induced | process: apoptosis, altered; transcription, altered; cell growth, altered | PMID 10329850; 10672044
- Y882 phosphorylation: KALKQQDyLSLPPWE | function: activity, induced | process: transcription, altered; cell growth, altered | PMID 10329850

Protein: CSF2RB (colony stimulating factor 2 receptor subunit beta)
Protein type: Membrane protein, integral; Receptor, cytokine
UniProt: P32927
